Curated chemical-gene interactions, Comparative Toxicogenomics Database
Organism: Rattus norvegicus

Interactions in context:
- [COL2A1 protein co-treated with Freund's Adjuvant] results in increased abundance of the compound (PMID 24709313)
- Dexamethasone inhibits the reaction [[COL2A1 protein co-treated with Freund's Adjuvant] results in increased abundance of the compound] (PMID 24709313)
- [geniposide co-treated with phellodendrine co-treated with magnoflorine co-treated with Chlorogenic Acid co-treated with crocin co-treated with Flavonoids co-treated with Berberine Alkaloids] inhibits the reaction [[COL2A1 protein co-treated with Freund's Adjuvant] results in increased abundance of the compound] (PMID 24709313)
- huang-lien-chieh-tu-tang inhibits the reaction [[COL2A1 protein co-treated with Freund's Adjuvant] results in increased abundance of the compound] (PMID 24709313)

Effects on cell and tissue processes:
- [colistinmethanesulfonic acid affects amino acid biosynthetic process] which results in increased abundance of the compound, in Kidney (PMID 35189178)
- [Indomethacin affects amino acid metabolic process] which results in increased abundance of the compound, in Kidney (PMID 36868495)
- [Indomethacin affects amino acid metabolic process] which results in increased abundance of the compound, in Liver (PMID 36868495)
- [bis(2-ethylhexyl) 2,3,4,5-tetrabromophthalate affects cellular metabolic process] which results in increased abundance of the compound, in Serum (PMID 38969211)
- [Cisplatin affects regulation of metabolic process] which results in increased abundance of the compound, in Urine (PMID 31926187)
- [Cisplatin affects regulation of metabolic process] which results in increased abundance of the compound analog, in Urine (PMID 31926187)

Compound: phenylacetylglycine (MeSH C022050)
